Organism: Photobacterium profundum SS9
Source: RegPrecise 3
Regulator type: Transcription factor
Size: 1 genes in 1 operons
Method: comparative genomics reconstruction; positions are relative to the first gene's start codon

Regulated operons:
- COG0348. Site: CCTTGTTAGAGTAAT-(9)-GACTGTTATATAATC at -145 (score 5.5). Genes: COG0348 (PBPRA3588): Polyferredoxin.

Regulon: YdcR regulon
Regulator family: GntR/MocR
Regulator locus tag: PBPRB1592
Regulog: YdcR - Vibrionales
